Befunolol hydrochloride (JAN)
KEGG drug D01512
Also called: Bentos (TN)

Properties
* Formula: C16H22NO4. Cl
* Exact mass: 327.1237
* Mol weight: 327.8032

Efficacy
* Antiglaucoma, beta-Adrenergic receptor partial agonist

Targets
* ADRB

Pathways of the targets
* Calcium signaling pathway (hsa04020)
* Neuroactive ligand-receptor interaction (hsa04080)

Interactions
* Drug interaction

Class
* Cardiovascular agent
* DG01466  Adrenergic receptor antagonist
* DG01464  beta-Adrenergic receptor antagonist
* DG01461  beta1-Adrenergic receptor antagonist
* DG01462  beta2-Adrenergic receptor antagonist
* DG01463  beta3-Adrenergic receptor antagonist

Classification
* Anatomical Therapeutic Chemical (ATC) classification > S SENSORY ORGANS > S01 OPHTHALMOLOGICALS > S01E ANTIGLAUCOMA PREPARATIONS AND MIOTICS > S01ED Beta blocking agents > S01ED06 Befunolol
* Target-based classification of drugs > G Protein-coupled receptors > Rhodopsin family > Adrenaline > ADRB

Comment
* Propranolol derivative
* ATC code: S01ED06
* Chemical structure group: DG01138

Cross-references
* CAS: 39543-79-8
* PubChem: 7848575
* ChEBI: 31254
* LigandBox: D01512
* NIKKAJI: J440.995G
